lncRNA: DHFR upstream transcripts
Species: Homo sapiens
Database: OmniPath curated lncRNA targets

Targets, direction not stated (1):
- GTF2B (general transcription factor IIB): lncrnadb; PMID 17237763
